Scheme of in vitro synthetic enzymatic pathway for inositol synthesis from starch
Efficient Multi-Enzymes Immobilized on Porous Microspheres for Producing Inositol From Starch. Pingping Han, et al. Front Bioeng Biotechnol. 2020;8:380. PMC7232586, F1

(A) Scheme of in vitro synthetic enzymatic pathway for inositol synthesis from starch. (B) The scheme preparation process of immobilized enzymes on porous microspheres.
